OR2T8 (olfactory receptor, family 2, subfamily T, member 8)
Signalling relations curated in SPIKE. Organism: Homo sapiens.

Member of: Olfactory receptors-F2 (family)